Organism: Homo sapiens
Source: DIANA-TarBase

Experimentally supported targets (15):
- CPEB3 (cytoplasmic polyadenylation element binding protein 3)
- FUT4 (fucosyltransferase 4)
- FXYD5 (FXYD domain containing ion transport regulator 5)
- LRRC3 (leucine rich repeat containing 3)
- NCF4 (neutrophil cytosolic factor 4)
- NPR3 (natriuretic peptide receptor 3)
- NR1D2 (nuclear receptor subfamily 1 group D member 2)
- PTAR1 (protein prenyltransferase alpha subunit repeat containing 1)
- SLC35A5 (solute carrier family 35 member A5)
- SSX2IP (SSX family member 2 interacting protein)
- TNFAIP1 (TNF alpha induced protein 1)
- UBL7 (ubiquitin like 7)
- YARS1 (tyrosyl-tRNA synthetase 1)
- ZFAND5 (zinc finger AN1-type containing 5)
- ZNF280C (zinc finger protein 280C)

microRNA: hsa-miR-4487
